# ycdHI-yceA

Organism: Bacillus subtilis 168
Source: DBTBS 4.1

Genes
Genes Synonyms Direction Genome position Function COG ID
ycdH
+ 307884..308843

 
ycdI
+ 308899..309594

 
yceA
+ 309552..310394

 

Operon evidence: Genome analysis
Reference: Gaballa A & Helmann JD (1998)
Comments: Northern blotting results in BSORF show a ycdHI (1.7 kb) and a yceA (0.9 kb) transcript.

Promoters

Binding factor Regulation Location Absolute position Binding seq.(cis-element) Experimental evidence
SigA Promoter -43:+34 308229..308305 ATTTATTCTTGCAAAACGTAATGACTTCGGTTTATTATGATATAGGATTACAAAATCGTTATCATTTTGATTTAAAG Gaballa A, et al. (2002): PE
Zur Negative +1:+35 308272..308306 AGGATTACAAAATCGTTATCATTTTGATTTAAAGT Gaballa A & Helmann JD (1998): DB GS HM RG
Gaballa A, et al. (2002): PE

Terminator

Terminator sequence Absolute position Position from stop codon Free energy [kcal/mol] Downstream of
GAAAAGCAGTTTTCCCTAGGGAAAACTGCTTTTTTTATAGAAAC
     >>>>>>>>>>    <<<<<<<<<<
310851..310874
457..480
-16.4
yceA
